Organism: Caenorhabditis briggsae

Member: Probable medium-chain specific acyl-CoA dehydrogenase 2, mitochondrial, gene CBG00953, UniProt A8WP91, EC 1.3.8.7
  a medium-chain 2,3-saturated fatty acyl-CoA + oxidized [electron-transfer flavoprotein] + H(+) = a medium-chain (2E)-enoyl-CoA + reduced [electron-transfer flavoprotein] [RHEA:14477]
  Cofactors: FAD
  Location: Mitochondrion matrix
  Evidence for the pathway: by similarity
Member: Probable medium-chain specific acyl-CoA dehydrogenase 1, mitochondrial, gene acdh-10, UniProt A8XNF0, EC 1.3.8.7
  a medium-chain 2,3-saturated fatty acyl-CoA + oxidized [electron-transfer flavoprotein] + H(+) = a medium-chain (2E)-enoyl-CoA + reduced [electron-transfer flavoprotein] [RHEA:14477]
  Cofactors: FAD
  Location: Mitochondrion matrix
  Function: This enzyme is specific for acyl chain lengths of 4 to 16.
  Evidence for the pathway: by similarity

Pathway: mitochondrial fatty acid beta-oxidation (lipid metabolism) in Caenorhabditis briggsae.
